2,3,7,8-tetrachlorodibenzofuran
Coturnix japonica, Comparative Toxicogenomics Database, MeSH C014211

2,3,7,8-tetrachlorodibenzofuran results in increased expression of mRNA:
- CYP1A1, CYP1A5 (PMID 19884122)

2,3,7,8-tetrachlorodibenzofuran results in decreased expression of mRNA:
- CYP1A1 (PMID 20821598)
